Jerby2010_Liver_Metabolism (BioModels MODEL1009150002): Valine, Leucine, and Isoleucine Metabolism
Organism: an unnamed organism
28 reactions and 30 genes.

- 2-Oxoglutarate + L-Valine <-> 3-Methyl-2-oxobutanoate + L-Glutamate in the cytoplasm. valine transaminase (EC 2.6.1.42, 2.6.1.6), encoded by 586.1.
- 2-Oxoglutarate + L-Leucine <-> 4-Methyl-2-oxopentanoate + L-Glutamate in the cytoplasm. leucine transaminase (EC 2.6.1.42, 2.6.1.6, 2.6.1.67), encoded by 586.1.
- 2-Oxoglutarate + L-Isoleucine <-> (S)-3-Methyl-2-oxopentanoate + L-Glutamate in the cytoplasm. isoleucine transaminase (EC 2.6.1.42), encoded by 586.1.
- 2-Methylprop-2-enoyl-CoA + H2O <-> (S)-3-Hydroxyisobutyryl-CoA in the mitochondrion. 3-hydroxyacyl-CoA dehydratase (3-hydroxyisobutyryl-CoA) (mitochondria) (EC 4.2.1.17), encoded by (1892.1) or (3030.1) and (3032.1).
- (S)-3-Hydroxyisobutyryl-CoA + H2O -> 3-Hydroxy-2-methylpropanoate + CoA + H+ in the mitochondrion. 3-hydroxyisobutyryl-CoA hydrolase, mitochondrial (EC 3.1.2.4), no gene assigned.
- 3-Hydroxy-2-methylpropanoate + NAD+ <-> 2-Methyl-3-oxopropanoate + H+ + NADH in the mitochondrion. 3-hydroxyisobutyrate dehydrogenase, mitochondrial (EC 1.1.1.31), encoded by 11112.1.
- 2-Methyl-3-oxopropanoate + CoA + NAD+ -> H+ + (R)-Methylmalonyl-CoA + NADH in the mitochondrion. malonate-semialdehyde dehydrogenase (acetylating), mitochondrial (EC 1.2.1.18), no gene assigned.
- (R)-Methylmalonyl-CoA <-> (S)-Methylmalonyl-CoA in the mitochondrion. methylmalonyl-CoA epimerase/racemase (EC 5.1.99.1), encoded by 84693.1.
- H+ + (S)-Methylmalonyl-CoA -> CO2 + Propanoyl-CoA in the mitochondrion. Methylmalonyl-CoA decarboxylase, mitochondrial (EC 4.1.1.41, 4.1.1.9), encoded by 23417.1.
- 2-Methyl-3-acetoacetyl-CoA + CoA <-> Acetyl-CoA + Propanoyl-CoA in the mitochondrion. acetyl-CoA C-acetyltransferase, mitochondrial (EC 2.3.1.16, 2.3.1.9), encoded by 38.1.
- ATP + Bicarbonate + Propanoyl-CoA -> ADP + H+ + (S)-Methylmalonyl-CoA + Phosphate in the mitochondrion. Propionyl-CoA carboxylase, mitochondrial (EC 6.4.1.3), encoded by 5096.1 and 5095.1.
- (R)-Methylmalonyl-CoA <-> Succinyl-CoA in the mitochondrion. methylmalonyl-CoA mutase (EC 5.4.99.2), encoded by 4594.1.
- Acetoacetate + Succinyl-CoA <-> Acetoacetyl-CoA + Succinate in the mitochondrion. 3-oxoacid CoA-transferase (EC 2.8.3.5), encoded by (5019.1) or (64064.1).
- 2-Methyl-3-oxopropanoate + L-Glutamate <-> L-3-Amino-isobutanoate + 2-Oxoglutarate in the mitochondrion. L-3-aminoisobutyrate transaminase, mitochondrial (EC 2.6.1.40), encoded by (18.1) or (18.2).
- 2-Oxoglutarate + L-Valine <-> 3-Methyl-2-oxobutanoate + L-Glutamate in the mitochondrion. valine transaminase, mitochondiral, encoded by 587.1.
- 3-Methyl-2-oxobutanoate + CoA + NAD+ -> CO2 + Isobutyryl-CoA + NADH in the mitochondrion. 2-oxoisovalerate dehydrogenase (acylating; 3-methyl-2-oxobutanoate), mitochondrial (EC 1.2.1.25), encoded by (1629.1) and (594.1 and 593.1) and (1738.1) or (1629.1) and (1738.1) and (594.2 and 593.1).
- FAD + Isobutyryl-CoA -> 2-Methylprop-2-enoyl-CoA + FADH2 in the mitochondrion. acyl-CoA dehydrogenase (isobutyryl-CoA), mitochondrial (EC 1.3.8, 1.3.99.3), encoded by (34.1) or (27034.1).
- 2-Oxoglutarate + L-Leucine <-> 4-Methyl-2-oxopentanoate + L-Glutamate in the mitochondrion. leucine transaminase, mitochondrial (EC 2.6.1.42, 2.6.1.6, 2.6.1.67), encoded by 587.1.
- 4-Methyl-2-oxopentanoate + CoA + NAD+ -> CO2 + Isovaleryl-CoA + NADH in the mitochondrion. 2-oxoisovalerate dehydrogenase (acylating; 4-methyl-2-oxopentaoate), mitochondrial (EC 1.2.1, 1.2.1.25), encoded by (1629.1) and (594.1 and 593.1) and (1738.1) or (1629.1) and (1738.1) and (594.2 and 593.1).
- FAD + Isovaleryl-CoA -> 3-Methylbut-2-enoyl-CoA + FADH2 in the mitochondrion. acyl-CoA dehydrogenase (isovaleryl-CoA), mitochondrial (EC 1.3.8.4, 1.3.8.7, 1.3.99.10), encoded by 3712.1.
- 3-Methylbut-2-enoyl-CoA + ATP + Bicarbonate <-> 3-Methylglutaconyl-CoA + ADP + H+ + Phosphate in the mitochondrion. methylcrotonoyl-CoA carboxylase, mitochondrial (EC 6.4.1.4), encoded by 56922.1 and 64087.1.
- 3-Methylglutaconyl-CoA + H2O <-> Hydroxymethylglutaryl-CoA in the mitochondrion. methylglutaconyl-CoA hydratase (reversible), mitochondrial (EC 4.2.1.18), encoded by 549.1.
- 2-Oxoglutarate + L-Isoleucine <-> (S)-3-Methyl-2-oxopentanoate + L-Glutamate in the mitochondrion. isoleucine transaminase, mitochondrial (EC 2.6.1.42), encoded by 587.1.
- (S)-3-Methyl-2-oxopentanoate + CoA + NAD+ -> 2-Methylbutanoyl-CoA + CO2 + NADH in the mitochondrion. 2-oxoisovalerate dehydrogenase (acylating; 3-methyl-2-oxopentanoate), mitochondrial (EC 1.2.1, 1.2.1.25), encoded by (1629.1) and (594.1 and 593.1) and (1738.1) or (1629.1) and (1738.1) and (594.2 and 593.1).
- 2-Methylbutanoyl-CoA + FAD -> trans-2-Methylbut-2-enoyl-CoA + FADH2 in the mitochondrion. acyl-CoA dehydrogenase (2-methylbutanoyl-CoA), mitochondrial (EC 1.3.99.3), encoded by (36.1) or (34.1).
- trans-2-Methylbut-2-enoyl-CoA + H2O <-> (S)-3-Hydroxy-2-methylbutyryl-CoA in the mitochondrion. 2-Methylprop-2-enoyl-CoA (2-Methylbut-2-enoyl-CoA), mitochondrial (EC 4.2.1.17), encoded by (1892.1) or (3030.1) and (3032.1).
- (S)-3-Hydroxy-2-methylbutyryl-CoA + NAD+ <-> 2-Methyl-3-acetoacetyl-CoA + H+ + NADH in the mitochondrion. 3-hydroxyacyl-CoA dehydrogenase (2-Methylacetoacetyl-CoA), mitochondrial (EC 1.1.1.178, 1.1.1.35), encoded by 3028.1.
- 2-Methyl-3-oxopropanoate + CoA + NAD+ -> CO2 + NADH + Propanoyl-CoA in the mitochondrion. methylmalonate-semialdehyde dehydrogenase (EC 1.2.1.27), encoded by 4329.1.

Genes: 1892.1, 3030.1, 3032.1, 1629.1, 594.1, 593.1, 1738.1, 594.2, 3712.1, 587.1, 3028.1, 34.1, 27034.1, 36.1, 38.1, 18.1, 18.2, 5019.1, 64064.1, 586.1, 5096.1, 5095.1, 549.1, 23417.1, 4329.1, 84693.1, 11112.1, 4594.1, 56922.1, 64087.1